AMP biosynthesis via de novo pathway in Borrelia duttonii (strain Ly)

Class: Purine metabolism

Sub-pathway: AMP from IMP
Step 1 of 2: Adenylosuccinate synthetase, gene purA (BDU_419), UniProt B5RLY1, EC 6.3.4.4
  IMP + L-aspartate + GTP = N(6)-(1,2-dicarboxyethyl)-AMP + GDP + phosphate + 2 H(+) [RHEA:15753]
  Cofactors: Mg(2+)
  Location: Cytoplasm
  Evidence for the pathway: by sequence model
